MNXR146010: Phosphatidylinositol-3,4,5-trisphosphate 3-phosphatase

Reaction: 1-phosphatidyl-1D-myo-inositol 3,4,5-trisphosphate(7-) + H2O = Phosphatidylinositol 4,5-bisphosphate + phosphate
Not balanced or not checked.
Compounds:
- 1-phosphatidyl-1D-myo-inositol 3,4,5-trisphosphate(7-) (MNXM726371; biggM:pail345p_cho)
- H2O (WATER; mnx:WATER), H2O, charge 0, SMILES [H]O[H]
- Phosphatidylinositol 4,5-bisphosphate (MNXM732423; biggM:pail45p_cho)
- phosphate (MNXM9; chebi:43474), HO4P, charge -2, SMILES [H]OP(=O)([O-])[O-]
EC numbers: 3.1.3.67 (phosphatidylinositol-3,4,5-trisphosphate 3-phosphatase)

The same reaction in each source database:
- BiGG PI345P3P_cho (Phosphatidylinositol-3,4,5-trisphosphate 3-phosphatase): Phosphate + Phosphatidylinositol 4,5-bisphosphate = H2O H2O + 1-phosphatidyl-1D-myo-inositol 3,4,5-trisphosphate(7-)
- BiGG PI345P3Pn_cho (Phosphatidylinositol-3,4,5-trisphosphate 3-phosphatase, nuclear): Phosphate + Phosphatidylinositol 4,5-bisphosphate = H2O H2O + 1-phosphatidyl-1D-myo-inositol 3,4,5-trisphosphate(7-)
